ALG13 (Homo sapiens): relations recorded in HumanCyc
These relations were computed from reaction records, so a cited paper may support only one of the underlying steps.

ALG13 catalyses a step that follows the step catalysed by DPAGT1 [PMID 9451016, 12872255, 16100110, 22742743, 23404334]; SLC35A3; SLC35B4; SLC35D2; UAP1 [PMID 8025165, 9603950, 11707391, 16100110, 23404334].
ALG13 catalyses a step that precedes the step catalysed by ALG1 [PMID 10704531, 14709599, 14973778, 14973782, 16100110, 20679665]; NME1 [PMID 9924799]; NME2 [PMID 9924799]; NME2P1; NME3; NME4 [PMID 9098850]; NME5; NME6; NME7; RRM1 [PMID 16376858]; RRM2 [PMID 16376858]; RRM2B.
ALG13 controls consumption of N-acetyl-D-glucosaminyldiphosphodolichol [PMID 16100110, 23404334]; UDP-N-acetyl-alpha-D-glucosamine(2-) [PMID 16100110, 23404334].
ALG13 controls production of N,N'-diacetylchitobiosyldiphosphodolichol; UDP(3-) [PMID 16100110].